Reaction: Phosphate + D-Fructose 6-phosphate <-> H2O + Acetyl phosphate + D-Erythrose 4-phosphate (SABIO-RK)

Lactobacillus plantarum: fructose-6-phosphate phosphoketolase (EC 4.1.2.22).
  D-Fructose 6-phosphate + Phosphate => Acetyl phosphate + H2O + D-Erythrose 4-phosphate; rate law Uncompetitive inhibition; recombinant; pH 6, 37 °C; Ki(D-Erythrose 4-phosphate) 0.008 ± 0.004 M, Ki(D-Erythrose 4-phosphate) 0.0044 ± 0.0009 M, concentration(D-Erythrose 4-phosphate) 0.001 to 0.008 M, Vmax 3e-05 ± 3.333e-06 katal g^-1, concentration(Phosphate) 0.001 to 0.012 M
Lactobacillus plantarum: fructose-6-phosphate phosphoketolase (EC 4.1.2.22), lp_3551 (Q88S87). Source: Cloning, expression, purification, cofactor requirements, and steady state kinetics of phosphoketolase-2 from Lactobacillus plantarum (PMID 18430452).
  D-Fructose 6-phosphate + Phosphate => H2O + Acetyl phosphate + D-Erythrose 4-phosphate; activated by Calcium thiamin pyrophosphate; rate law Activation (equilibrium ordered binding); recombinant; pH 6, 37 °C; concentration(Calcium thiamin pyrophosphate) 2.7e-05 to 0.00025 M, Kd(Calcium thiamin pyrophosphate) 0.000115 ± 4.6e-05 M, concentration(D-Fructose 6-phosphate) 8e-06 to 6.4e-05 M, Vmax 1.667e-05 ± 1.667e-06 katal g^-1, Km(D-Fructose 6-phosphate) 0.012 ± 0.004 M
  D-Fructose 6-phosphate + Phosphate => H2O + Acetyl phosphate + D-Erythrose 4-phosphate; activated by Magnesium thiamin pyrophosphate; rate law Activation (equilibrium ordered binding); recombinant; pH 6, 37 °C; concentration(Magnesium thiamin pyrophosphate) 2.5e-06 to 1.8e-05 M, Kd(Magnesium thiamin pyrophosphate) 2.7e-07 ± 7e-08 M, Vmax 2.167e-05 ± 1.667e-06 katal g^-1, Km(D-Fructose 6-phosphate) 0.021 ± 0.005 M, concentration(D-Fructose 6-phosphate) 1.6e-05 to 6.4e-05 M
  Phosphate + D-Fructose 6-phosphate => H2O + Acetyl phosphate + D-Erythrose 4-phosphate; activated by Manganese thiamin pyrophosphate; rate law Activation (equilibrium ordered binding); recombinant; pH 6, 37 °C; Kd(Manganese thiamin pyrophosphate) 2.4e-05 ± 1.2e-07 M, Vmax 1.667e-05 ± 1.667e-06 katal g^-1, concentration(Manganese thiamin pyrophosphate) 1.3e-07 to 3.2e-06 M, concentration(D-Fructose 6-phosphate) 1.6e-05 to 6.4e-05 M, Km(D-Fructose 6-phosphate) 0.014 ± 0.006 M
  Phosphate + D-Fructose 6-phosphate => H2O + Acetyl phosphate + D-Erythrose 4-phosphate; rate law Ping Pong Bi Bi; recombinant; pH 6, 37 °C; concentration(D-Fructose 6-phosphate) 0.008 to 0.064 M, Vmax 3e-05 ± 3.333e-06 katal g^-1, Km(D-Fructose 6-phosphate) 0.024 ± 0.004 M, concentration(Phosphate) 0.001 to 0.008 M, Km(Phosphate) 0.0029 ± 0.0005 M
  Phosphate + D-Fructose 6-phosphate => D-Erythrose 4-phosphate + H2O + Acetyl phosphate; rate law Noncompetitive inhibition; recombinant; pH 6, 37 °C; Vmax 3e-05 ± 3.333e-06 katal g^-1, concentration(D-Fructose 6-phosphate) 0.008 to 0.048 M, Ki(D-Erythrose 4-phosphate) 0.0044 ± 0.0009 M, Ki(D-Erythrose 4-phosphate) 0.008 ± 0.004 M, concentration(D-Erythrose 4-phosphate) 0.002 to 0.008 M